Organism: Homo sapiens

Regulation collected from pathway and interaction resources:
1. UBE2I (SUMO-conjugating enzyme UBC9) activates [this gene product] [BioGRID, DIP, HINT, HPRD, InnateDB, IntAct, Lit-BM-17, MPPI, SPIKE, Wang; PMID 21174150, 24352468, 16732283, 18264111, 19684601, 8921390, 10666456, 10961991, 12924945, 14673145, 15931224, 16524884, 17353931, 17466333, 17491593, 17938407, 17956732, 18359863, 19785004, 20501649, 21212807, 21518904, 21949651, 22194619, 23871147, 25502805, 26496610, 37247759, 9353268, 9497385, 11735126, 16494873, 18691969, 12764129, 31515488, 17698038, 16713569]
2. RANBP2 (E3 SUMO-protein ligase RanBP2) activates [this gene product] [HINT, Lit-BM-17, Wang; PMID 12192048, 15608651, 15931224, 16524884, 18359863, 19596686, 19785004, 22147707, 22194619, 22578841, 35271311]
3. PIAS2 (E3 SUMO-protein ligase PIAS2) activates [this gene product] [HINT, HPRD, HuRI, InnateDB, IntAct, LMPID, Lit-BM-17, SPIKE, Wang; PMID 11867732, 14609633, 16204249, 16524884, 19217413, 12764129, 21988832, 25416956, 15388847, 16189514]
4. PIAS1 (E3 SUMO-protein ligase PIAS1) activates [this gene product] [HINT, HPRD, LMPID, Lit-BM-17, Wang; PMID 11583632, 14609633, 16524884, 18806873, 19217413, 22578841, 27032383, 35044719]
5. HIPK2 (Homeodomain-interacting protein kinase 2) acts on [this gene product] [HINT, HPRD, LMPID, Lit-BM-17, PhosphoPoint, SPIKE; PMID 14609633, 15896780, 15958389, 21145359, 10535925, 12565818, 21192925]
6. HSF1 (Heat shock factor protein 1) inhibits [this gene product] [DIP, HINT, HPRD, InnateDB, Wang; PMID 19684601, 12665592, 22748127, 12646186]
7. TOPORS (E3 ubiquitin-protein ligase Topors) activates [this gene product] [HINT, HPRD, Lit-BM-17, Wang; PMID 11842245, 14516784, 16524884]
8. NUP153 (Nuclear pore complex protein Nup153) activates [this gene product] [HINT, Wang; PMID 19596686, 26496610]
9. HIPK3 (Homeodomain-interacting protein kinase 3) acts on [this gene product] [HPRD, PhosphoPoint; PMID 10961991]
10. IRAK1 (Interleukin-1 receptor-associated kinase 1) acts on [this gene product] [HPRD, InnateDB, PhosphoPoint; PMID 16690127]
11. TRIM24 (Transcription intermediary factor 1-alpha) acts on [this gene product] [HPRD, PhosphoPoint; PMID 11313457]
12. Signalling regulators without a cited paper, each activates [this gene product]: CDKN2A, MAPK8, NUP214, UBA1, UBE2A, UBE3A [Wang]; DLD [Cui2007, Wang]
13. Signalling regulators without a cited paper, each inhibits [this gene product]: PRAM1 [Wang]
14. Signalling regulators without a cited paper, each acts on [this gene product]: PTK2 [PhosphoPoint]
15. BCL6 (B-cell lymphoma 6 protein) represses transcription of [this gene product] [SIGNOR, TRRUST, DoRothEA confidence D; PMID 22723377]
16. GATA4 (Transcription factor GATA-4) induces transcription of [this gene product] [TRRUST, DoRothEA confidence D; PMID 15337742]
17. STAT5A (Signal transducer and activator of transcription 5A) represses transcription of [this gene product] [TRRUST, DoRothEA confidence D; PMID 22723377]
18. YBX1 (Y-box-binding protein 1) represses transcription of [this gene product] [ARACNe-GTEx, TRRUST, DoRothEA confidence A; PMID 20596676]
19. Binding partners, no direction known: AR [HPRD, IntAct; PMID 12177000, 21242980]; ARK2N [HINT, HuRI, IntAct; PMID 16524884, 35044719, 25416956, 32296183]; ATF2 [HuRI, IntAct; PMID 25416956, 32296183]; ATXN3 [BioGRID, HINT; PMID 15952105, 28275011]; BRCA1 [DIP, HINT, IntAct, Lit-BM-17; PMID 20016594, 18025037]; CBX4 [HINT, IntAct, LMPID; PMID 20098713, 33961781, 20176810]; CEBPB [InnateDB, IntAct; PMID 18820298]; CHD3 [DIP, HINT, HPRD, LMPID, Lit-BM-17; PMID 21642969, 10961991, 14609633]; CREBBP [HINT, Lit-BM-17; PMID 23395904, 27129204, 28630323]; DAXX [BioGRID, HINT, HPRD, IntAct, LMPID, Lit-BM-17, SPIKE; PMID 30958586, 11112409, 11948183, 12150977, 16475184, 17081986, 20927612, 21383010, 21474068, 22578841, 23395904, 25409927, 28851805, 31879127, 19106612, 17145710]; DNMT3B [HPRD, Lit-BM-17, SPIKE; PMID 11735126, 17145710]; ELK1 [DIP, HINT, IntAct, SPIKE; PMID 19684601, 17036045, 23395904]; ETV6 [BioGRID, DIP, HINT, HPRD, Lit-BM-17; PMID 11078523, 26871637, 12626745]; FAS [HINT, HPRD, Lit-BM-17, SPIKE; PMID 11112409, 8906799, 16189514]; FOS [HINT, HPRD; PMID 16055710, 16236267]; HDAC4 [HPRD, Wang; PMID 17491593]; HDAC9 [HPRD, Wang; PMID 12590135]; HIF1A [HINT, IntAct; PMID 15465032, 20661221, 24434214]; HNRNPC [HuRI, IntAct; PMID 25416956, 32296183]; JUN [HINT, HPRD; PMID 10788439, 11867732, 15469925]; LEF1 [Cui2007, SPIKE, Wang; PMID 11731474]; MEF2A [DIP, HINT, HPRD, SPIKE; PMID 19684601, 17036045, 16484498]; MFI [HPRD, SPIKE; PMID 16189514, 17145710]; MITF [HINT, HPRD, SPIKE; PMID 15507434, 22012259, 10694430, 16189514]; MX1 [HINT, Lit-BM-17; PMID 11716541, 25447205]; NFKBIA [HPRD, InnateDB, NetPath, SPIKE, Wang; PMID 9734360, 10187858]; PIAS3 [HINT, LMPID, Lit-BM-17; PMID 15569683, 16524884, 19217413, 35044719]; PTGS2 [HINT, InnateDB; PMID 16397300, 18820298, 21187340]; RAD51 [DIP, HINT, HPRD, Lit-BM-17, MPPI; PMID 19956565, 10666456, 24046452, 8812453, 9891849]; RAD52 [HINT, HPRD, MPPI; PMID 10666456, 8812453]
20. Binding partners, no direction known: RAD54L2 [HINT, IntAct; PMID 16212558, 25416956, 32296183]; RANGAP1 [DIP, HINT, HPRD, InnateDB, IntAct, SPIKE, Wang; PMID 16732283, 20414307, 12924945, 15931224, 16194093, 16820290, 17000644, 17036045, 17099698, 17099700, 18093978, 19246003, 20501649, 22194619, 23395904, 34795231, 9497385, 10961991, 15576338, 16428860, 9019411, 9442102, 16189514]; RNF111 [BioGRID, HINT; PMID 31417085, 23086935, 23530056]; RNF4 [HINT, HuRI, Lit-BM-17; PMID 15707587, 23086935, 24151981, 24844634, 24907272, 34599178]; RPS3 [BioGRID, HINT, Lit-BM-17; PMID 21968017, 19596686]; SAE1 [HINT, Lit-BM-17; PMID 12924945, 15660128, 20164921, 33631934, 35271311]; SATB1 [HINT, Lit-BM-17; PMID 18408014, 20351170]; SENP1 [DIP, HINT, HuRI, IntAct, Lit-BM-17, SPIKE; PMID 17099698, 15896780, 16553580, 16608850, 16712526, 17000875, 22878415, 30082317, 32296183]; SENP2 [DIP, HINT, HPRD, IntAct, Lit-BM-17, SPIKE; PMID 17099700, 12192048, 14673145, 15296745, 11997515, 15896780, 17145710]; SETX [HINT, LMPID; PMID 16524884, 24244371]; SOX10 [HPRD, SPIKE; PMID 16494873]; SP100 [HINT, HPRD, HuRI, IntAct, LMPID, Lit-BM-17, SPIKE, Wang; PMID 10212234, 11313457, 16524884, 17491593, 21880768, 16189514, 25416956]; [this gene product] [HINT, Lit-BM-17; PMID 10961991, 11112409, 19596686, 25497731, 31879127, 32348746]; TCF7L2 [Cui2007, Wang]; TDP2 [HINT, HPRD, LMPID, Lit-BM-17, SPIKE; PMID 14609633, 16524884, 16189514]; TNFRSF1A [BioGRID, HINT, HPRD, Lit-BM-17, SPIKE; PMID 10187798, 8906799, 16189514]; TOE1 [HPRD, SPIKE; PMID 16169070]; TOP1 [HINT, HPRD; PMID 11709553, 19596686, 12149243, 12439742]; TOP2A [HINT, HPRD; PMID 10862613, 19596686, 12832072]; TP53 [DIP, HINT, HPRD, IntAct, Lit-BM-17, SPIKE, Wang; PMID 16732283, 19684601, 20534433, 10961991, 11867732, 16122737, 17060459, 19246003, 20861261, 20972456, 15576338, 15931224, 16713569]; UBA2 [DIP, HINT, HuRI, InnateDB, IntAct, LMPID, Lit-BM-17; PMID 20164921, 10217437, 12924945, 14673145, 15660128, 19246003, 21518904, 33631934, 9920803, 10187858, 25416956, 31515488, 32296183, 10961991, 15388847]; ZBTB26 [HuRI, IntAct; PMID 25416956, 32296183]; ZCCHC12 [HINT, IntAct, Lit-BM-17; PMID 16524884, 25910212, 25416956, 19416967]; ZCCHC7 [HINT, HuRI, LMPID; PMID 16524884]; ZMYM5 [HINT, LMPID; PMID 16524884]

Intercellular roles and location: intracellular, plasma membrane
NetPath pathways: Transforming growth factor beta (TGF-beta) receptor; Tumor necrosis factor (TNF) alpha
SignaLink pathways: JAK/STAT; TGF

Target: SUMO1
Identifier: P63165
Protein name: Small ubiquitin-related modifier 1